MNXR178760: TRANS-RXNAVI-26433.ce.brachyexp.CPD-8254_CPD-8254

Reaction: fagopyritol B2 (MNXM11546) [side 1] = fagopyritol B2 (MNXM11546) [side 2]
Mass and charge balanced. Transport between compartments.
Compounds:
- fagopyritol B2 (MNXM11546; metacycM:CPD-8254), C18H32O16, charge 0, SMILES OC[C@H]1O[C@H](OC[C@H]2O[C@H](O[C@H]3[C@@H](O)[C@H](O)[C@H](O)[C@@H](O)[C@@H]3O)[C@H](O)[C@@H](O)[C@H]2O)[C@H](O)[C@@H](O)[C@H]1O

The same reaction in each source database:
- ModelSEED rxn29428 (TRANS-RXNAVI-26433.ce.brachyexp.CPD-8254_CPD-8254): O-alpha-D-galactopyranosyl-(1->6)-O-alpha-D-galactopyranosyl-(1->2)-1D-chiro-inositol [outside] = O-alpha-D-galactopyranosyl-(1->6)-O-alpha-D-galactopyranosyl-(1->2)-1D-chiro-inositol [inside]
